Tricarboxylic acid cycle in Pseudomonas putida (strain ATCC 700007 / DSM 6899 / JCM 31910 / BCRC 17059 / LMG 24140 / F1)

Class: Carbohydrate metabolism

Sub-pathway: succinate from succinyl-CoA (ligase route)
Step 1 of 1: Succinate--CoA ligase [ADP-forming] subunit beta, gene sucC (Pput_1668), UniProt A5W114, EC 6.2.1.5
  succinyl-CoA + ADP + phosphate => succinate + ATP + CoA [RHEA:17661]
  succinyl-CoA + GDP + phosphate => GTP + succinate + CoA [RHEA:22120]
  Cofactors: Mg(2+)
  Evidence for the pathway: by sequence model
